CLCNKA: pathway-derived functional interactions
Reactome functional interaction network. Organism: Homo sapiens.

- CLCNKA is functionally linked, without direction, to [same complex] BSND.